CellML model: Updated Luo-Rudy Mammalian Ventricular Model II

Publication: PMID 10318671

This version was created by Penny Noble of Oxford University and is known to run in PCEnv and COR. This is the EPICARDIAL CELL VARIANT of the model.
ABSTRACT: BACKGROUND: A growing body of evidence suggests that heterogeneity of ion channel expression and electrophysiological characteristics is an important property of the ventricular myocardium. The 2 components of the delayed rectifier potassium current, IKr (rapid) and IKs (slow), play a dominant role in the repolarization of the action potential and are important determinants of its duration. METHODS AND RESULTS: In this report, the effects of heterogeneities of IKr and IKs on action potential duration (APD) and its rate dependence (adaptation) are studied with the use of the LRd model of a mammalian ventricular cell. Results demonstrate the importance of IKs density variations in heterogeneity of repolarization. Cells with reduced IKs (eg, mid-myocardial M cells) display long APD and steep dependence of APD on rate. Mechanistically, accumulation of IKs activation and increased sodium calcium exchange current, INaCa, secondary to Na+ accumulation at a fast rate underlie the steep APD-rate relation of these cells. When cells are electrotonically coupled in a multicellular fiber through resistive gap junction, APD differences are reduced. The results demonstrate strong dependence of APD heterogeneity on the degree of intercellular coupling even in the normal physiological range. Highly reduced coupling maximizes APD heterogeneity. CONCLUSIONS: Heterogeneity of IKs:IKr density strongly influences APD and its rate dependence. However, in the intact myocardium, the degree of gap-junction coupling may be an important factor that determines the manifestation of APD heterogeneity and dispersion of repolarization. The clinical significance of this study is in the context of repolarization abnormalities and associated arrhythmias (eg, long QT syndrome and torsade de pointes).
The complete paper reference is cited below:
Effects of IKr and IKs heterogeneity on action potential duration and its rate dependence: a simulation study, Prakash C. Viswanathan, BE; Robin M. Shaw, PhD; and Yoram Rudy, PhD, 1999, Circulation, 99, 2466-2474. PubMed ID: 10318671

Component membrane
  values: V = -88.984 millivolt, R = 8314 joule per kilomole kelvin, T = 310 kelvin, F = 96485 coulomb per mole, Cm = 0.001 microF, stim_start = 0.1 second, stim_end = 9 second, stim_period = 1 second, stim_duration = 0.002 second, stim_amplitude = -25.5 microA per microF
  I_st = {stim_amplitude if time >= stim_start and time <= stim_end and time - stim_start - floor((time - stim_start) / stim_period) * stim_period <= stim_duration; otherwise 0}
  d(V)/dtime = (-1) / Cm * (i_Na + i_Ca_L + i_Ca_T + i_Kr + i_Ks + i_K_ATP + i_to + i_K1 + i_Kp + i_p_Ca + i_Na_b + i_Ca_b + i_NaK + i_NaCa + i_ns_Ca + I_st)
  dVdt = (-1) / Cm * (i_Na + i_Ca_L + i_Ca_T + i_Kr + i_Ks + i_K_ATP + i_to + i_K1 + i_Kp + i_p_Ca + i_Na_b + i_Ca_b + i_NaK + i_NaCa + i_ns_Ca + I_st)
Component fast_sodium_current
  values: g_Na = 16 milliS per microF
  E_Na = R * T / F * ln(Nao / Nai)
  i_Na = g_Na * m^3 * h * j * (V - E_Na)
Component fast_sodium_current_m_gate
  values: m = 0.00079287, delta_m = 1e-05
  E0_m = V + 47.13
  alpha_m = {320 * E0_m / (1 - exp((-0.1) * E0_m)) if abs(E0_m) >= delta_m; otherwise 3200}
  beta_m = 80 * exp((-V) / 11)
  d(m)/dtime = alpha_m * (1 - m) - beta_m * m
Component fast_sodium_current_h_gate
  values: h = 0.9938
  alpha_h = {135 * exp((80 + V) / (-6.8)) if V < -40; otherwise 0}
  beta_h = {3560 * exp(0.079 * V) + 310000000 * exp(0.35 * V) if V < -40; otherwise 1 / (0.00013 * (1 + exp((V + 10.66) / (-11.1))))}
  d(h)/dtime = alpha_h * (1 - h) - beta_h * h
Component fast_sodium_current_j_gate
  values: j = 0.99573
  alpha_j = {1000 * (-(127140 * exp(0.2444 * V) + 3.474e-05 * exp((-0.04391) * V))) * (V + 37.78) / (1 + exp(0.311 * (V + 79.23))) if V < -40; otherwise 0}
  beta_j = {121.2 * exp((-0.01052) * V) / (1 + exp((-0.1378) * (V + 40.14))) if V < -40; otherwise 300 * exp((-2.535e-07) * V) / (1 + exp((-0.1) * (V + 32)))}
  d(j)/dtime = alpha_j * (1 - j) - beta_j * j
Component L_type_Ca_channel
  values: gamma_Nai = 0.75, gamma_Nao = 0.75, gamma_Ki = 0.75, gamma_Ko = 0.75, P_Ca = 0.00054 cm per second, P_Na = 6.75e-07 cm per second, P_K = 1.93e-07 cm per second, gamma_Cai = 1, gamma_Cao = 0.341
  I_CaCa = P_Ca * 2^2 * V * F^2 / (R * T) * (gamma_Cai * Cai * exp(2 * V * F / (R * T)) - gamma_Cao * Cao) / (exp(2 * V * F / (R * T)) - 1)
  I_CaNa = P_Na * 1^2 * V * F^2 / (R * T) * (gamma_Nai * Nai * exp(1 * V * F / (R * T)) - gamma_Nao * Nao) / (exp(1 * V * F / (R * T)) - 1)
  I_CaK = P_K * 1^2 * V * F^2 / (R * T) * (gamma_Ki * Ki * exp(1 * V * F / (R * T)) - gamma_Ko * Ko) / (exp(1 * V * F / (R * T)) - 1)
  i_CaCa = d * f * f_Ca * I_CaCa
  i_CaNa = d * f * f_Ca * I_CaNa
  i_CaK = d * f * f_Ca * I_CaK
  i_Ca_L = i_CaCa + i_CaK + i_CaNa
Component L_type_Ca_channel_d_gate
  values: d = 3.18355e-06
  E0_d = V + 10
  d_infinity = 1 / (1 + exp((-E0_d) / 6.24))
  tau_d = {0.001 / (0.035 * 6.24) if abs(E0_d) < 1e-05; otherwise 0.001 * d_infinity * (1 - exp((-E0_d) / 6.24)) / (0.035 * E0_d)}
  alpha_d = d_infinity / tau_d
  beta_d = (1 - d_infinity) / tau_d
  d(d)/dtime = alpha_d * (1 - d) - beta_d * d
Component L_type_Ca_channel_f_gate
  values: f = 0.997439
  f_infinity = 1 / (1 + exp((V + 32) / 8)) + 0.6 / (1 + exp((50 - V) / 20))
  tau_f = 0.001 / (0.0197 * exp(-(0.0337 * (V + 10))^2) + 0.02)
  alpha_f = f_infinity / tau_f
  beta_f = (1 - f_infinity) / tau_f
  d(f)/dtime = alpha_f * (1 - f) - beta_f * f
Component L_type_Ca_channel_f_Ca_gate
  values: Km_Ca = 0.0006 millimolar
  f_Ca = 1 / (1 + Cai / Km_Ca)
Component T_type_Ca_channel
  values: g_CaT = 0.05 milliS per microF
  i_Ca_T = g_CaT * b * b * g * (V - E_Ca)
Component T_type_Ca_channel_b_gate
  values: b = 0.000967785
  b_inf = 1 / (1 + exp((-(V + 14)) / 10.8))
  tau_b = 0.0037 + 0.0061 / (1 + exp((V + 25) / 4.5))
  d(b)/dtime = (b_inf - b) / tau_b
Component T_type_Ca_channel_g_gate
  values: g = 0.95332
  g_inf = 1 / (1 + exp((V + 60) / 5.6))
  tau_g = {(-0.000875) * V + 0.012 if V <= 0; otherwise 0.012}
  d(g)/dtime = (g_inf - g) / tau_g
Component rapid_delayed_rectifier_potassium_current
  g_Kr = 0.02614 * sqrt(Ko / 5.4)
  Rect = 1 / (1 + exp((V + 9) / 22.4))
  i_Kr = g_Kr * xr * Rect * (V - E_K)
Component rapid_delayed_rectifier_potassium_current_xr_gate
  values: xr = 0.000321516
  xr_infinity = 1 / (1 + exp((-(V + 21.5)) / 7.5))
  tau_xr = 0.001 / (0.00138 * (V + 14.2) / (1 - exp((-0.123) * (V + 14.2))) + 0.00061 * (V + 38.9) / (exp(0.145 * (V + 38.9)) - 1))
  d(xr)/dtime = (xr_infinity - xr) / tau_xr
Component slow_delayed_rectifier_potassium_current
  values: PNaK = 0.01833
  E_Ks = R * T / F * ln((Ko + PNaK * Nao) / (Ki + PNaK * Nai))
  g_Ks = 0.433 * (1 + 0.6 / (1 + (3.8e-05 / Cai)^1.4))
  i_Ks = g_Ks * xs1 * xs2 * (V - E_Ks)
Component slow_delayed_rectifier_potassium_current_xs1_gate
  values: xs1 = 0.0272635
  xs1_infinity = 1 / (1 + exp((-(V - 1.5)) / 16.7))
  tau_xs1 = 0.001 / (7.19e-05 * (V + 30) / (1 - exp((-0.148) * (V + 30))) + 0.000131 * (V + 30) / (exp(0.0687 * (V + 30)) - 1))
  d(xs1)/dtime = (xs1_infinity - xs1) / tau_xs1
Component slow_delayed_rectifier_potassium_current_xs2_gate
  values: xs2 = 0.0631269
  xs2_infinity = 1 / (1 + exp((-(V - 1.5)) / 16.7))
  tau_xs2 = 4 * 0.001 / (7.19e-05 * (V + 30) / (1 - exp((-0.148) * (V + 30))) + 0.000131 * (V + 30) / (exp(0.0687 * (V + 30)) - 1))
  d(xs2)/dtime = (xs2_infinity - xs2) / tau_xs2
Component time_independent_potassium_current
  g_K1 = 0.75 * sqrt(Ko / 5.4)
  E_K = R * T / F * ln(Ko / Ki)
  i_K1 = g_K1 * K1_infinity * (V - E_K)
Component time_independent_potassium_current_K1_gate
  alpha_K1 = 1020 / (1 + exp(0.2385 * (V - E_K - 59.215)))
  beta_K1 = 1000 * (0.49124 * exp(0.08032 * (V - E_K + 5.476)) + exp(0.06175 * (V - E_K - 594.31))) / (1 + exp((-0.5143) * (V - E_K + 4.753)))
  K1_infinity = alpha_K1 / (alpha_K1 + beta_K1)
Component plateau_potassium_current
  values: g_Kp = 0.00552 milliS per microF
  Kp = 1 / (1 + exp((7.488 - V) / 5.98))
  i_Kp = g_Kp * Kp * (V - E_K)
Component ATP_sensitive_potassium_current
  values: nATP = 0.24, nicholsarea = 5e-05, ATPi = 3 millimolar, hATP = 2, kATP = 0.00025 millimolar
  g_K_ATP = 0.000193 / nicholsarea
  pATP = 1 / (1 + (ATPi / kATP)^hATP)
  GKbaraATP = g_K_ATP * pATP * (Ko / 4)^nATP
  i_K_ATP = GKbaraATP * (V - E_K)
Component transient_outward_current
  g_to = 0 * 0.5
  rvdv = exp(V / 100)
  i_to = g_to * zdv^3 * ydv * rvdv * (V - E_K)
Component transient_outward_current_zdv_gate
  values: zdv = 0.011528
  alpha_zdv = 10000 * exp((V - 40) / 25) / (1 + exp((V - 40) / 25))
  beta_zdv = 10000 * exp((-(V + 90)) / 25) / (1 + exp((-(V + 90)) / 25))
  tau_zdv = 1 / (alpha_zdv + beta_zdv)
  zdv_ss = alpha_zdv / (alpha_zdv + beta_zdv)
  d(zdv)/dtime = (zdv_ss - zdv) / tau_zdv
Component transient_outward_current_ydv_gate
  values: ydv = 0.985232
  alpha_ydv = 15 / (1 + exp((V + 60) / 5))
  beta_ydv = 100 * exp((V + 25) / 5) / (1 + exp((V + 25) / 5))
  tau_ydv = 1 / (alpha_ydv + beta_ydv)
  ydv_ss = alpha_ydv / (alpha_ydv + beta_ydv)
  d(ydv)/dtime = (ydv_ss - ydv) / tau_ydv
Component sarcolemmal_calcium_pump
  values: K_mpCa = 0.0005 millimolar, I_pCa = 1.15 microA per microF
  i_p_Ca = I_pCa * Cai / (K_mpCa + Cai)
Component sodium_background_current
  values: g_Nab = 0.004 milliS per microF
  i_Na_b = g_Nab * (V - E_Na)
Component calcium_background_current
  values: g_Cab = 0.003016 milliS per microF
  E_Ca = R * T / (2 * F) * ln(Cao / Cai)
  i_Ca_b = g_Cab * (V - E_Ca)
Component sodium_potassium_pump
  values: I_NaK = 2 microA per microF, K_mNai = 10 millimolar, K_mKo = 1.5 millimolar
  sigma = 1 / 7 * (exp(Nao / 67.3) - 1)
  f_NaK = 1 / (1 + 0.1245 * exp((-0.1) * V * F / (R * T)) + 0.0365 * sigma * exp((-V) * F / (R * T)))
  i_NaK = I_NaK * f_NaK * 1 / (1 + (K_mNai / Nai)^2) * Ko / (Ko + K_mKo)
Component non_specific_calcium_activated_current
  values: K_m_ns_Ca = 0.0012 millimolar
  P_ns_Ca = 0 * 1.75e-07
  I_ns_Na = P_ns_Ca * 1^2 * V * F^2 / (R * T) * (gamma_Nai * Nai * exp(1 * V * F / (R * T)) - gamma_Nao * Nao) / (exp(1 * V * F / (R * T)) - 1)
  I_ns_K = P_ns_Ca * 1^2 * V * F^2 / (R * T) * (gamma_Ki * Ki * exp(1 * V * F / (R * T)) - gamma_Ko * Ko) / (exp(1 * V * F / (R * T)) - 1)
  i_ns_Na = I_ns_Na * 1 / (1 + (K_m_ns_Ca / Cai)^3)
  i_ns_K = I_ns_K * 1 / (1 + (K_m_ns_Ca / Cai)^3)
  i_ns_Ca = i_ns_Na + i_ns_K
Component Na_Ca_exchanger
  values: n_NaCa = 3, K_NaCa = 0.002 millimolar, d_NaCa = 0.001 millimolar, gamma = 0.5
  i_NaCa = K_NaCa * (exp(gamma * (n_NaCa - 2) * V * F / (R * T)) * Nai^n_NaCa * Cao - exp((gamma - 1) * (n_NaCa - 2) * V * F / (R * T)) * Nao^n_NaCa * Cai) / ((1 + d_NaCa * (Cai * Nao^n_NaCa + Cao * Nai^n_NaCa)) * (1 + Cai / 0.0069))
Component calcium_dynamics
  values: G_rel_max = 60000 per second, G_rel_overload = 4000 per second, tau_tr = 0.18 second, K_mrel = 0.0008 millimolar, delta_Ca_ith = 0.00018 millimolar, CSQN_max = 10 millimolar, K_mCSQN = 0.8 millimolar, K_mup = 0.00092 millimolar, I_up = 5 millimolar per second, Ca_NSR_max = 15 millimolar, Cai = 0.00035237 millimolar, Cao = 1.8 millimolar, Ca_JSR = 0.817895 millimolar, Ca_NSR = 2.79767 millimolar, K_mTn = 0.0005 millimolar, K_mCMDN = 0.00238 millimolar, Tn_max = 0.07 millimolar, CMDN_max = 0.05 millimolar, APtrack = 3.814e-87, APtrack2 = 2.1084e-86, APtrack3 = 0.01925, Cainfluxtrack = 1.784e-87, OVRLDtrack = 0, OVRLDtrack2 = 0, OVRLDtrack3 = 0, CSQNthresh = 0.7 millimolar, Logicthresh = 0.98
  V_JSR = 0.0048 / 0.68 * V_myo
  V_NSR = 0.0552 / 0.68 * V_myo
  d(APtrack)/dtime = {100000 * (1 - APtrack) - 500 * APtrack if dVdt > 150000; otherwise (-500) * APtrack}
  d(APtrack2)/dtime = {100000 * (1 - APtrack2) - 500 * APtrack2 if APtrack < 0.2 and APtrack > 0.18; otherwise (-500) * APtrack2}
  d(APtrack3)/dtime = {100000 * (1 - APtrack3) - 500 * APtrack3 if APtrack < 0.2 and APtrack > 0.18; otherwise (-10) * APtrack3}
  d(Cainfluxtrack)/dtime = {(-A_cap) * (i_CaCa + i_Ca_T - i_NaCa + i_p_Ca + i_Ca_b) / (2 * V_myo * F) if APtrack > 0.2; 0 if APtrack2 > 0.01 and APtrack <= 0.2; otherwise (-500) * Cainfluxtrack}
  d(OVRLDtrack)/dtime = {50000 * (1 - OVRLDtrack) if 1 / (1 + K_mCSQN / Ca_JSR) > CSQNthresh and OVRLDtrack3 < 0.37 and APtrack3 < 0.37; otherwise (-500) * OVRLDtrack}
  d(OVRLDtrack2)/dtime = {50000 * (1 - OVRLDtrack2) if OVRLDtrack > Logicthresh and OVRLDtrack2 < Logicthresh; otherwise (-500) * OVRLDtrack2}
  d(OVRLDtrack3)/dtime = {50000 * (1 - OVRLDtrack3) if OVRLDtrack > Logicthresh and OVRLDtrack3 < Logicthresh; otherwise (-10) * OVRLDtrack3}
  G_rel = {G_rel_max * (Cainfluxtrack - delta_Ca_ith) / (K_mrel + Cainfluxtrack - delta_Ca_ith) * (1 - APtrack2) * APtrack2 if Cainfluxtrack > delta_Ca_ith; G_rel_overload * (1 - OVRLDtrack2) * OVRLDtrack2 if Cainfluxtrack <= delta_Ca_ith and OVRLDtrack2 > 0; otherwise 0}
  i_rel = G_rel * (Ca_JSR - Cai)
  i_up = I_up * Cai / (Cai + K_mup)
  K_leak = I_up / Ca_NSR_max
  i_leak = K_leak * Ca_NSR
  i_tr = (Ca_NSR - Ca_JSR) / tau_tr
  d(Ca_JSR)/dtime = 1 / (1 + CSQN_max * K_mCSQN / (K_mCSQN + Ca_JSR)^2) * (i_tr - i_rel)
  d(Ca_NSR)/dtime = (-i_tr) * V_JSR / V_NSR - i_leak + i_up
  d(Cai)/dtime = 1 / (1 + CMDN_max * K_mCMDN / (K_mCMDN + Cai)^2 + Tn_max * K_mTn / (K_mTn + Cai)^2) * ((-A_cap) * (i_CaCa + i_Ca_T - i_NaCa + i_p_Ca + i_Ca_b) / (2 * V_myo * F) + i_rel * V_JSR / V_myo + (i_leak - i_up) * V_NSR / V_myo)
Component ionic_concentrations
  values: Nai = 15.6748 millimolar, Nao = 132 millimolar, Ki = 137.624 millimolar, Ko = 4.5 millimolar, A_cap = 1.434e-07 mm2, preplength = 0.001 mm, radius = 0.00011 mm
  volume = pi * preplength * radius^2
  V_myo = 0.68 * volume
  d(Nai)/dtime = (-(i_Na + i_CaNa + i_Na_b + i_ns_Na + i_NaCa * 3 + i_NaK * 3)) * A_cap / (V_myo * F)
  d(Ki)/dtime = (-(i_CaK + i_Kr + i_Ks + i_K1 + i_Kp + i_K_ATP + i_to + i_ns_K + (-i_NaK) * 2)) * A_cap / (V_myo * F)